MNXR123175: RXN0-3922.c

Reaction: 4-(gamma-L-glutamylamino)butanal (MNXM1378) + NAD(P) (MNXM137) + H2O (WATER) = 4-(gamma-L-glutamylamino)butanoate (MNXM1406) + NAD(P)H (MNXM162231)
Not balanced or not checked.
Compounds:
- 4-(gamma-L-glutamylamino)butanal (MNXM1378; chebi:61508), C9H16N2O4, charge 0, SMILES [NH3+][C@@H](CCC(=O)NCCCC=O)C(=O)[O-]
- NAD(P) (MNXM137; metacycM:NAD-P-OR-NOP), C21H25N7O14P2*, charge -1, SMILES [*]O[C@@H]1[C@H](O)[C@@H](COP(=O)([O-])OP(=O)([O-])OC[C@H]2O[C@@H]([N+]3=CC=CC(C(N)=O)=C3)[C@H](O)[C@@H]2O)O[C@H]1N1C=NC2=C(N)N=CN=C21
- H2O (WATER; mnx:WATER), H2O, charge 0, SMILES [H]O[H]
- 4-(gamma-L-glutamylamino)butanoate (MNXM1406; chebi:58800), C9H15N2O5, charge -1, SMILES [NH3+][C@@H](CCC(=O)NCCCC(=O)[O-])C(=O)[O-]
- NAD(P)H (MNXM162231; metacycM:NADH-P-OR-NOP), C21H26N7O14P2*, charge -2, SMILES [*]O[C@@H]1[C@H](O)[C@@H](COP(=O)([O-])OP(=O)([O-])OC[C@H]2O[C@@H](N3C=CCC(C(N)=O)=C3)[C@H](O)[C@@H]2O)O[C@H]1N1C=NC2=C1N=CN=C2N
EC numbers: 1.2.1.-; 1.2.1.99 (4-(gamma-glutamylamino)butanal dehydrogenase)

The same reaction in each source database:
- MetaCyc RXN0-3922: 4-(gamma-L-glutamylamino)butanal + NAD(P)+ + H2O => 4-(gamma-L-glutamylamino)butanoate + NAD(P)H + 2 H+
- ModelSEED rxn26069 (RXN0-3922.c): H2O + gamma-glutamyl-gamma-butyraldehyde + NAD-P-OR-NOP = 2 H+ + gamma-Glutamyl-GABA + NADH-P-OR-NOP
